Irak2 (MGI:MGI:2429603)
Organism: Mus musculus
Type: Gene Ontology causal activity model

Annotated activities:
- Irak2 acts causally upstream of or within positive regulation of canonical NF-kappaB signal transduction [PMID 15082713]
- Irak2 acts causally upstream of or within not positive regulation of canonical NF-kappaB signal transduction [PMID 12220507]
- Irak2 acts in positive regulation of canonical NF-kappaB signal transduction [PMID 15082713]
- Irak2 acts in negative regulation of canonical NF-kappaB signal transduction [PMID 15082713]
- Irak2 acts causally upstream of or within regulation of apoptotic process [PMID 12819136]
- Irak2 acts causally upstream of or within lipopolysaccharide-mediated signaling pathway [PMID 15082713]
- Irak2 acts causally upstream of or within negative regulation of canonical NF-kappaB signal transduction [PMID 15082713]
- Irak2 acts causally upstream of or within not protein autophosphorylation [PMID 12220507]
- Irak2 has protein kinase activity [PMID 12220507]